MNXR99323: Beta oxidation of fatty acid

Reaction: NADH + acetyl-CoA + FADH2 + C16:2 fatty acyl-coa, derived from C18:2 = FAD + CoA + (9Z,12Z)-octadecadienoyl-CoA + NAD(+) + H2O
Not balanced or not checked.

The same reaction in each source database:
- BiGG FAOXC182_9E_12Em (Beta oxidation of fatty acid): Acetyl-CoA + Flavin adenine dinucleotide reduced + H+ + Nicotinamide adenine dinucleotide - reduced + C16:2 fatty acyl-coa, derived from C18:2 = Coenzyme A + Flavin adenine dinucleotide oxidized + H2O H2O + Nicotinamide adenine dinucleotide + Linoelaidyl coenzyme A
- BiGG FAOXC182_9Z_12Zm (Beta oxidation of fatty acid): Acetyl-CoA + Flavin adenine dinucleotide reduced + H+ + Nicotinamide adenine dinucleotide - reduced + C16:2 fatty acyl-coa, derived from C18:2 = Coenzyme A + Flavin adenine dinucleotide oxidized + H2O H2O + Nicotinamide adenine dinucleotide + Linoleic coenzyme A
